Organism: Mus musculus

Receptors in cell-cell communication lists:
1. Fgfr3 (Fibroblast growth factor receptor 3): listed by NicheNet v1, Yuzwa 2016; predicted
2. Lhcgr (Lutropin-choriogonadotropic hormone receptor): listed by Yuzwa 2016
3. Rxrg (Retinoic acid receptor RXR-gamma): listed by Yuzwa 2016

Ligand: Chgb
Protein name: Secretogranin-1